(2S,4S)-4-hydroxy-4-methylglutamate + 8 malonyl-CoA + 3 S-adenosyl-L-methionine + 8 NADPH + ATP + 11 H(+) = (2S)-3-[(2S)-3,5-dioxo-4-[(2E,4R,6R,8E,10E,12E)-4,6,12-trimethyltetradeca-2,8,10,12-tetraenoyl]pyrrolidin-2-yl]-2-hydroxy-2-methylpropanoate + AMP + 3 S-adenosyl-L-homocysteine + 8 CO2 + diphosphate + 8 NADP(+) + 8 CoA + 6 H2O
Rhea reaction RHEA:67264

Left side:
- (2S,4S)-4-hydroxy-4-methylglutamate [(2S,4S)-4-hydroxy-4-methylglutamate(1−)]: CHEBI:167901; formula C6H10NO5, charge -1; SMILES C[C@](O)(C[C@H]([NH3+])C(=O)[O-])C(=O)[O-]
- ATP [ATP(4−)]: CHEBI:30616; formula C10H12N5O13P3, charge -4; SMILES Nc1ncnc2c1ncn2[C@@H]1O[C@H](COP(=O)([O-])OP(=O)([O-])OP(=O)([O-])[O-])[C@@H](O)[C@H]1O
- 8 x malonyl-CoA [malonyl-CoA(5−)]: CHEBI:57384; formula C24H33N7O19P3S, charge -5; SMILES CC(C)(COP(=O)([O-])OP(=O)([O-])OC[C@H]1O[C@@H](n2cnc3c(N)ncnc32)[C@H](O)[C@@H]1OP(=O)([O-])[O-])[C@@H](O)C(=O)NCCC(=O)NCCSC(=O)CC(=O)[O-]
- 8 x NADPH [NADPH(4−)]: CHEBI:57783; formula C21H26N7O17P3, charge -4; SMILES NC(=O)C1=CN([C@@H]2O[C@H](COP(=O)([O-])OP(=O)([O-])OC[C@H]3O[C@@H](n4cnc5c(N)ncnc54)[C@H](OP(=O)([O-])[O-])[C@@H]3O)[C@@H](O)[C@H]2O)C=CC1
- 3 x S-adenosyl-L-methionine [S-adenosyl-L-methionine zwitterion]: CHEBI:59789; formula C15H23N6O5S, charge 1; SMILES C[S+](CC[C@H]([NH3+])C(=O)[O-])C[C@H]1O[C@@H](n2cnc3c(N)ncnc32)[C@H](O)[C@@H]1O
- 11 x H(+) [hydron]: CHEBI:15378; formula H, charge 1; SMILES [H+]
Right side:
- (2S)-3-[(2S)-3,5-dioxo-4-[(2E,4R,6R,8E,10E,12E)-4,6,12-trimethyltetradeca-2,8,10,12-tetraenoyl]pyrrolidin-2-yl]-2-hydroxy-2-methylpropanoate [(5S)-5-[(2S)-2-carboxylato-2-hydroxy-2-methylethyl]-2,4-dioxo-3-[(2E,4R,6R,8E,10E,12E)-4,6,12-trimethyltetradeca-2,8,10,12-tetraenoyl]pyrrolidin-3-ide]: CHEBI:167907; formula C25H33NO6, charge -2; SMILES C/C=C(C)/C=C/C=C/C[C@@H](C)C[C@@H](C)/C=C/C(=O)[C-]1C(=O)N[C@@H](C[C@](C)(O)C(=O)[O-])C1=O
- AMP [adenosine 5'-monophosphate(2−)]: CHEBI:456215; formula C10H12N5O7P, charge -2; SMILES Nc1ncnc2c1ncn2[C@@H]1O[C@H](COP(=O)([O-])[O-])[C@@H](O)[C@H]1O
- diphosphate [diphosphate(3−)]: CHEBI:33019; formula HO7P2, charge -3; SMILES O=P([O-])([O-])OP(=O)([O-])O
- 3 x S-adenosyl-L-homocysteine [S-adenosyl-L-homocysteine zwitterion]: CHEBI:57856; formula C14H20N6O5S, charge 0; SMILES Nc1ncnc2c1ncn2[C@@H]1O[C@H](CSCC[C@H]([NH3+])C(=O)[O-])[C@@H](O)[C@H]1O
- 8 x CO2 [carbon dioxide]: CHEBI:16526; formula CO2, charge 0; SMILES O=C=O
- 8 x NADP(+) [NADP(3−)]: CHEBI:58349; formula C21H25N7O17P3, charge -3; SMILES NC(=O)c1ccc[n+]([C@@H]2O[C@H](COP(=O)([O-])OP(=O)([O-])OC[C@H]3O[C@@H](n4cnc5c(N)ncnc54)[C@H](OP(=O)([O-])[O-])[C@@H]3O)[C@@H](O)[C@H]2O)c1
- 8 x CoA [coenzyme A(4−)]: CHEBI:57287; formula C21H32N7O16P3S, charge -4; SMILES CC(C)(COP(=O)([O-])OP(=O)([O-])OC[C@H]1O[C@@H](n2cnc3c(N)ncnc32)[C@H](O)[C@@H]1OP(=O)([O-])[O-])[C@@H](O)C(=O)NCCC(=O)NCCS
- 6 x H2O [water]: CHEBI:15377; formula H2O, charge 0; SMILES O
Reaction SMILES (left to right): C[C@](O)(C[C@H]([NH3+])C(=O)[O-])C(=O)[O-].CC(C)(COP(=O)([O-])OP(=O)([O-])OC[C@H]1O[C@@H](N2C=NC3=C2N=CN=C3N)[C@H](O)[C@@H]1OP(=O)([O-])[O-])[C@@H](O)C(=O)NCCC(=O)NCCSC(=O)CC(=O)[O-].CC(C)(COP(=O)([O-])OP(=O)([O-])OC[C@H]1O[C@@H](N2C=NC3=C2N=CN=C3N)[C@H](O)[C@@H]1OP(=O)([O-])[O-])[C@@H](O)C(=O)NCCC(=O)NCCSC(=O)CC(=O)[O-].CC(C)(COP(=O)([O-])OP(=O)([O-])OC[C@H]1O[C@@H](N2C=NC3=C2N=CN=C3N)[C@H](O)[C@@H]1OP(=O)([O-])[O-])[C@@H](O)C(=O)NCCC(=O)NCCSC(=O)CC(=O)[O-].CC(C)(COP(=O)([O-])OP(=O)([O-])OC[C@H]1O[C@@H](N2C=NC3=C2N=CN=C3N)[C@H](O)[C@@H]1OP(=O)([O-])[O-])[C@@H](O)C(=O)NCCC(=O)NCCSC(=O)CC(=O)[O-].CC(C)(COP(=O)([O-])OP(=O)([O-])OC[C@H]1O[C@@H](N2C=NC3=C2N=CN=C3N)[C@H](O)[C@@H]1OP(=O)([O-])[O-])[C@@H](O)C(=O)NCCC(=O)NCCSC(=O)CC(=O)[O-].CC(C)(COP(=O)([O-])OP(=O)([O-])OC[C@H]1O[C@@H](N2C=NC3=C2N=CN=C3N)[C@H](O)[C@@H]1OP(=O)([O-])[O-])[C@@H](O)C(=O)NCCC(=O)NCCSC(=O)CC(=O)[O-].CC(C)(COP(=O)([O-])OP(=O)([O-])OC[C@H]1O[C@@H](N2C=NC3=C2N=CN=C3N)[C@H](O)[C@@H]1OP(=O)([O-])[O-])[C@@H](O)C(=O)NCCC(=O)NCCSC(=O)CC(=O)[O-].CC(C)(COP(=O)([O-])OP(=O)([O-])OC[C@H]1O[C@@H](N2C=NC3=C2N=CN=C3N)[C@H](O)[C@@H]1OP(=O)([O-])[O-])[C@@H](O)C(=O)NCCC(=O)NCCSC(=O)CC(=O)[O-].C[S+](CC[C@H]([NH3+])C(=O)[O-])C[C@H]1O[C@@H](N2C=NC3=C2N=CN=C3N)[C@H](O)[C@@H]1O.C[S+](CC[C@H]([NH3+])C(=O)[O-])C[C@H]1O[C@@H](N2C=NC3=C2N=CN=C3N)[C@H](O)[C@@H]1O.C[S+](CC[C@H]([NH3+])C(=O)[O-])C[C@H]1O[C@@H](N2C=NC3=C2N=CN=C3N)[C@H](O)[C@@H]1O.NC1=NC=NC2=C1N=CN2[C@@H]1O[C@H](COP(=O)([O-])OP(=O)([O-])OP(=O)([O-])[O-])[C@@H](O)[C@H]1O.NC(=O)C1=CN([C@@H]2O[C@H](COP(=O)([O-])OP(=O)([O-])OC[C@H]3O[C@@H](N4C=NC5=C4N=CN=C5N)[C@H](OP(=O)([O-])[O-])[C@@H]3O)[C@@H](O)[C@H]2O)C=CC1.NC(=O)C1=CN([C@@H]2O[C@H](COP(=O)([O-])OP(=O)([O-])OC[C@H]3O[C@@H](N4C=NC5=C4N=CN=C5N)[C@H](OP(=O)([O-])[O-])[C@@H]3O)[C@@H](O)[C@H]2O)C=CC1.NC(=O)C1=CN([C@@H]2O[C@H](COP(=O)([O-])OP(=O)([O-])OC[C@H]3O[C@@H](N4C=NC5=C4N=CN=C5N)[C@H](OP(=O)([O-])[O-])[C@@H]3O)[C@@H](O)[C@H]2O)C=CC1.NC(=O)C1=CN([C@@H]2O[C@H](COP(=O)([O-])OP(=O)([O-])OC[C@H]3O[C@@H](N4C=NC5=C4N=CN=C5N)[C@H](OP(=O)([O-])[O-])[C@@H]3O)[C@@H](O)[C@H]2O)C=CC1.NC(=O)C1=CN([C@@H]2O[C@H](COP(=O)([O-])OP(=O)([O-])OC[C@H]3O[C@@H](N4C=NC5=C4N=CN=C5N)[C@H](OP(=O)([O-])[O-])[C@@H]3O)[C@@H](O)[C@H]2O)C=CC1.NC(=O)C1=CN([C@@H]2O[C@H](COP(=O)([O-])OP(=O)([O-])OC[C@H]3O[C@@H](N4C=NC5=C4N=CN=C5N)[C@H](OP(=O)([O-])[O-])[C@@H]3O)[C@@H](O)[C@H]2O)C=CC1.NC(=O)C1=CN([C@@H]2O[C@H](COP(=O)([O-])OP(=O)([O-])OC[C@H]3O[C@@H](N4C=NC5=C4N=CN=C5N)[C@H](OP(=O)([O-])[O-])[C@@H]3O)[C@@H](O)[C@H]2O)C=CC1.NC(=O)C1=CN([C@@H]2O[C@H](COP(=O)([O-])OP(=O)([O-])OC[C@H]3O[C@@H](N4C=NC5=C4N=CN=C5N)[C@H](OP(=O)([O-])[O-])[C@@H]3O)[C@@H](O)[C@H]2O)C=CC1.[H+].[H+].[H+].[H+].[H+].[H+].[H+].[H+].[H+].[H+].[H+]>>C/C=C(C)/C=C/C=C/C[C@@H](C)C[C@@H](C)/C=C/C(=O)[C-]1C(=O)N[C@@H](C[C@](C)(O)C(=O)[O-])C1=O.NC1=NC=NC2=C1N=CN2[C@@H]1O[C@H](COP(=O)([O-])[O-])[C@@H](O)[C@H]1O.NC1=NC=NC2=C1N=CN2[C@@H]1O[C@H](CSCC[C@H]([NH3+])C(=O)[O-])[C@@H](O)[C@H]1O.NC1=NC=NC2=C1N=CN2[C@@H]1O[C@H](CSCC[C@H]([NH3+])C(=O)[O-])[C@@H](O)[C@H]1O.NC1=NC=NC2=C1N=CN2[C@@H]1O[C@H](CSCC[C@H]([NH3+])C(=O)[O-])[C@@H](O)[C@H]1O.O=C=O.O=C=O.O=C=O.O=C=O.O=C=O.O=C=O.O=C=O.O=C=O.O=P([O-])([O-])OP(=O)([O-])O.NC(=O)C1=CC=C[N+]([C@@H]2O[C@H](COP(=O)([O-])OP(=O)([O-])OC[C@H]3O[C@@H](N4C=NC5=C4N=CN=C5N)[C@H](OP(=O)([O-])[O-])[C@@H]3O)[C@@H](O)[C@H]2O)=C1.NC(=O)C1=CC=C[N+]([C@@H]2O[C@H](COP(=O)([O-])OP(=O)([O-])OC[C@H]3O[C@@H](N4C=NC5=C4N=CN=C5N)[C@H](OP(=O)([O-])[O-])[C@@H]3O)[C@@H](O)[C@H]2O)=C1.NC(=O)C1=CC=C[N+]([C@@H]2O[C@H](COP(=O)([O-])OP(=O)([O-])OC[C@H]3O[C@@H](N4C=NC5=C4N=CN=C5N)[C@H](OP(=O)([O-])[O-])[C@@H]3O)[C@@H](O)[C@H]2O)=C1.NC(=O)C1=CC=C[N+]([C@@H]2O[C@H](COP(=O)([O-])OP(=O)([O-])OC[C@H]3O[C@@H](N4C=NC5=C4N=CN=C5N)[C@H](OP(=O)([O-])[O-])[C@@H]3O)[C@@H](O)[C@H]2O)=C1.NC(=O)C1=CC=C[N+]([C@@H]2O[C@H](COP(=O)([O-])OP(=O)([O-])OC[C@H]3O[C@@H](N4C=NC5=C4N=CN=C5N)[C@H](OP(=O)([O-])[O-])[C@@H]3O)[C@@H](O)[C@H]2O)=C1.NC(=O)C1=CC=C[N+]([C@@H]2O[C@H](COP(=O)([O-])OP(=O)([O-])OC[C@H]3O[C@@H](N4C=NC5=C4N=CN=C5N)[C@H](OP(=O)([O-])[O-])[C@@H]3O)[C@@H](O)[C@H]2O)=C1.NC(=O)C1=CC=C[N+]([C@@H]2O[C@H](COP(=O)([O-])OP(=O)([O-])OC[C@H]3O[C@@H](N4C=NC5=C4N=CN=C5N)[C@H](OP(=O)([O-])[O-])[C@@H]3O)[C@@H](O)[C@H]2O)=C1.NC(=O)C1=CC=C[N+]([C@@H]2O[C@H](COP(=O)([O-])OP(=O)([O-])OC[C@H]3O[C@@H](N4C=NC5=C4N=CN=C5N)[C@H](OP(=O)([O-])[O-])[C@@H]3O)[C@@H](O)[C@H]2O)=C1.CC(C)(COP(=O)([O-])OP(=O)([O-])OC[C@H]1O[C@@H](N2C=NC3=C2N=CN=C3N)[C@H](O)[C@@H]1OP(=O)([O-])[O-])[C@@H](O)C(=O)NCCC(=O)NCCS.CC(C)(COP(=O)([O-])OP(=O)([O-])OC[C@H]1O[C@@H](N2C=NC3=C2N=CN=C3N)[C@H](O)[C@@H]1OP(=O)([O-])[O-])[C@@H](O)C(=O)NCCC(=O)NCCS.CC(C)(COP(=O)([O-])OP(=O)([O-])OC[C@H]1O[C@@H](N2C=NC3=C2N=CN=C3N)[C@H](O)[C@@H]1OP(=O)([O-])[O-])[C@@H](O)C(=O)NCCC(=O)NCCS.CC(C)(COP(=O)([O-])OP(=O)([O-])OC[C@H]1O[C@@H](N2C=NC3=C2N=CN=C3N)[C@H](O)[C@@H]1OP(=O)([O-])[O-])[C@@H](O)C(=O)NCCC(=O)NCCS.CC(C)(COP(=O)([O-])OP(=O)([O-])OC[C@H]1O[C@@H](N2C=NC3=C2N=CN=C3N)[C@H](O)[C@@H]1OP(=O)([O-])[O-])[C@@H](O)C(=O)NCCC(=O)NCCS.CC(C)(COP(=O)([O-])OP(=O)([O-])OC[C@H]1O[C@@H](N2C=NC3=C2N=CN=C3N)[C@H](O)[C@@H]1OP(=O)([O-])[O-])[C@@H](O)C(=O)NCCC(=O)NCCS.CC(C)(COP(=O)([O-])OP(=O)([O-])OC[C@H]1O[C@@H](N2C=NC3=C2N=CN=C3N)[C@H](O)[C@@H]1OP(=O)([O-])[O-])[C@@H](O)C(=O)NCCC(=O)NCCS.CC(C)(COP(=O)([O-])OP(=O)([O-])OC[C@H]1O[C@@H](N2C=NC3=C2N=CN=C3N)[C@H](O)[C@@H]1OP(=O)([O-])[O-])[C@@H](O)C(=O)NCCC(=O)NCCS.[H]O[H].[H]O[H].[H]O[H].[H]O[H].[H]O[H].[H]O[H]
Status: approved, chemically balanced.

Enzymes curated in Swiss-Prot (4 proteins, 2 organisms):
- Chaetomium globosum (strain ATCC 6205 / CBS 148.51 / DSM 1962 / NBRC 6347 / NRRL 1970) (Soil fungus): cghG, Hybrid PKS-NRPS synthetase cghG (Q2HBN0; physiological direction left-to-right; experimental; PMID:26360642); cghC, Trans-enoyl reductase cghC (Q2HBN4; physiological direction left-to-right; experimental; PMID:26360642)
- Hapsidospora irregularis: tasC, Trans-enoyl reductase tasC (A0A0F7GFI5; physiological direction left-to-right; experimental; PMID:25885659); tasS, Hybrid PKS-NRPS synthetase tasS (A0A0F7GFS4; physiological direction left-to-right; experimental; PMID:25885659)

Literature: PMID:26360642, PMID:25885659
